# Adgre5
Organism: Mus musculus
Protein name: Adhesion G protein-coupled receptor E5

Receptors in cell-cell communication lists:
Cd55 (Complement decay-accelerating factor, GPI-anchored): listed by Baccin 2020, ConnectomeDB2025; most lists have ligand and receptor the other way round; inferred from the human pair; membrane ligand; curators' verdict: correct; PMID 17449467, 23447688
Thy1 (Thy-1 membrane glycoprotein): listed by ConnectomeDB2025; inferred from the human pair; PMID 22210915